Thyroid cancer
Organism: Homo sapiens
SIGNOR pathway: SIGNOR-TCView

Thyroid cancer (TC) is the most common tumor of the endocrine system. The most frequent type of TC is papillary thyroid cancer (PTC), comprising 90% of all cases. The second most common type is follicular thyroid cancer (FTC) that accounts for 10% of total. PTCs and FTCs both arise from the thyroid follicular cells and are termed differentiated thyroid cancer (DTC). Medullary thyroid cancer (MTC) instead arises from the parafollicular C cells and represents 5% of all TCs. Finally, anaplastic thyroid cancer is one of the most aggressive TCs and can arise from DTCs that dedifferentiate or it can develop de-novo. Ionizing radiation is the only exogenous factor which has been identified as causing TC, mostly the papillary form. PCs frequently have genetic alterations leading to the activation of the MAPK signaling pathway like point mutations of the BRAF and RAS genes and RET/PTC rearrangement. BRAFV600E results in the constitutive activation of this serine/threonine kinase and occurs in approximately 45% of PTCs. Gene translocations resulting in oncogenic rearrangements in PC are best exemplified by more than 10 types of RET–PTC translocations resulting in oncoproteins that activate the MAPK and PI3K–AKT pathways. Most frequent alterations in FC include RAS mutations and PAX8-PARγ rearrangement. Point mutations of RET receptor are crucial for the development of medullary carcinomas. Many of these mutations, particularly those involved in the activation of the MAPK pathway, are being explored as therapeutic targets for thyroid cancer.

Causal relations, from stimulus to outcome:
RET (Proto-oncogene tyrosine-protein kinase receptor Ret) up-regulates RET by phosphorylation at Tyr900 (FGLSRDVyEEDSYVK), Tyr1062 (TWIENKLyGMSDPNW), Tyr1096 (RYPNDSVyANWMLSP), Tyr806 (PLLLIVEyAKYGSLR), Tyr905 (DVYEEDSyVKRSQGR), Tyr1015 (MMVKRRDyLDLAAST), Tyr981 (DNCSEEMyRLMLQCW), Tyr1090 (TNTGFPRyPNDSVYA), Tyr809 (LIVEYAKyGSLRGFL).
  Evidence (PMID 14711813; Homo sapiens): Mass spectrometric analysis revealed that ret tyr(900) was autophosphorylation site. Tyr900 can partially replace the function of tyr905 as a local switch for kinase activation
  Evidence (PMID 14711813; Homo sapiens): Mass spectrometric analysis revealed that ret tyr806, tyr809, tyr900, tyr905, tyr981, tyr1062, tyr1090, and tyr1096 were autophosphorylation sitesret short and middle isoforms contain 16 tyrosine residues in their intracellular domains, and ret long isoforms have two additional tyrosines in the c-terminal tail. Among these tyrosines, tyr905, tyr1015, tyr1062, and tyr1096 are thought to be phosphorylated to become binding sites for grb7/grb10, phospholipase c_, shc/snt(frs2)/enigma, and grb2, respectively.
  Evidence (PMID 16928683; Homo sapiens): Mass spectrometric analysis revealed that ret tyr(900) was autophosphorylation site. Tyr900 can partially replace the function of tyr905 as a local switch for kinase activation
  Evidence (PMID 14711813; Homo sapiens): Mass spectrometric analysis revealed that ret tyr(806), tyr(809), tyr(900), tyr(905), tyr(981), tyr(1062), tyr(1090), and tyr(1096) were autophosphorylation sites.
  Evidence (PMID 14711813; Homo sapiens): Mass spectrometric analysis revealed that ret tyr(806), tyr(809), tyr(900), tyr(905), tyr(981), tyr(1062), tyr(1090), and tyr(1096) were autophosphorylation sites. these facts suggest that tyr806 and tyr809, located in this unique position, play a novel supplemental role for the activation loop upon phosphorylation.
  Evidence (PMID 14711813; Homo sapiens): Mass spectrometric analysis revealed that ret tyr(806), tyr(809), tyr(900), tyr(905), tyr(981), tyr(1062), tyr(1090), and tyr(1096) were autophosphorylation sites. taken together, the results suggest that phosphorylation of tyr981 is not obligatorily required for the catalytic activity but plays a supplementary role in initiating autophosphorylation of tyr905, which brings about the overall kinase activity.
  Evidence (PMID 14981541; Homo sapiens): Opn upregulation depended on the integrity of the ret/ptc kinase and tyrosines y1015 and y1062, two major ret/ptc autophosphorylation sites. ret signalling mainly depends on three key tyrosine residues: tyrosine 905, in the activation loop, whose phosphorylation stabilizes the active conformation of the catalytic domain , tyrosine 1015, a docking site for phospholipase citalic gamma and tyrosine 1062.
  Evidence (PMID 14711813; Homo sapiens): Mass spectrometric analysis revealed that ret tyr806, tyr809, tyr900, tyr905, tyr981, tyr1062, tyr1090, and tyr1096 were autophosphorylation sitesthe results suggest that phosphorylation of tyr981 is not obligatorily required for the catalytic activity but plays a supplementary role in initiating autophosphorylation of tyr905, which brings about the overall kinase activity.

RET acts, with unknown effect, on RET by phosphorylation at Tyr826 (SRKVGPGyLGSGGSR), Tyr1029 (TPSDSLIyDDGLSEE), Tyr687 (AQAFPVSySSSGARR).
  Evidence (PMID 8621380; Chlorocebus aethiops, COS cell): Based on the phosphopeptide maps, we can identify six tyrosine phosphorylation sites in RET: Tyr-687, Tyr-826, Tyr-1062, Tyr-1096, Tyr-1015, and Tyr-1029. By comparing the peptide map of each mutant to the wild-type receptor, we can tentatively assign each tryptic peptide containing phosphorylation sites to individual P-labeled spots on the two-dimensional map

RET up-regulates ERK1/2 (protein family) by phosphorylation.
  Evidence (PMID 16153436; Homo sapiens): We hypothesized that ret could directly phosphorylate fak and erk. erk 2 could be phosphorylated at y187 (y204 in erk1).

RET up-regulates SHC1 by binding.
  Evidence (PMID 8183561; Homo sapiens): We have shown that the sh2 domain of the adaptor protein shc coimmunoprecipitates with all the ret.

RET up-regulates AKT (protein family) by phosphorylation at Tyr315 (TFCGTPEyLAPEVLE).
  Evidence (PMID 12242309; Homo sapiens): Overexpressed rai resulted in the potentiation of the ret-dependent activation of phosphatidylinositol 3-kinase (pi3k) and akt. The ret/ptc receptor tyrosine kinase that responds to glial cell-line-derived neurotrophic factor also phosphorylated akt tyrosine residue 315 promoting activation of akt
  Evidence (PMID 15994200; Homo sapiens): The PKB Y315 residue, which is known to be phosphorylated by Src tyrosine kinase, was also a major site of phosphorylation by RET/PTC. RET/PTC-mediated tyrosine phosphorylation results in the activation of PKB kinase activity

RET up-regulates the activity of PDPK1 by phosphorylation at Tyr9 (ARTTSQLyDAVPIQS).
  Evidence (PMID 12738763; Cricetulus griseus): Ret/ptc (rearranged in transformation/papillary thyroid carcinomas) tyrosine kinase phosphorylates and activates phosphoinositide-dependent kinase 1 (pdk1) ret/ptc phosphorylates a specific tyrosine (y9) residue located in the n-terminal region of pdk1.

PDPK1 (3-phosphoinositide-dependent protein kinase 1) destabilizes PDPK1 by phosphorylation at Ser241 (SKQARANsFVGTAQY).
  Evidence (PMID 12177059; in vitro): PDK1 kinase activity is negatively regulated by binding to 14-3-3 through the PDK1 autophosphorylation site Ser-241. PDK1 binds to 14-3-3 in vivo and in vitro through the residues surrounding the autophosphorylation site Ser-241 and that the association is achieved only when Ser-241 has been phosphorylated

PDPK1 up-regulates the activity of AKT (protein family) by phosphorylation at Thr308 (KDGATMKtFCGTPEY).
  Evidence (PMID 15718470; Homo sapiens): Akt/PKB activation requires the phosphorylation of Thr308 in the activation loop by the phosphoinositide-dependent kinase 1 (PDK1) and Ser473 within the carboxyl-terminal hydrophobic motif by an unknown kinase.
  Evidence (PMID 15743829; Homo sapiens): 3-phosphoinositide-dependent kinase 1 (PDK1) phosphorylates the activation loop of a number of protein serine/threonine kinases of the AGC kinase superfamily, including protein kinase B (PKB; also called Akt),
  Evidence (PMID 10226025; Rattus norvegicus, brain): Protein kinase B (PKB) is activated by phosphorylation of Thr308 and of Ser473. Thr308 is phosphorylated by the 3-phosphoinositide-dependent protein kinase-1 (PDK1) but the identity of the kinase that phosphorylates Ser473 (provisionally termed PDK2) is unknown.
  Evidence (PMID 9512493; Homo sapiens, muscle, skeletal muscle, myotube): The activation of PKBbeta and PKBamma by PDK11 was accompanied by the phosphorylation of the residues equivalent to Thr308 in PKBalpha, namely Thr309 (PKBbeta) and Thr305 (PKBgamma)
  Evidence (PMID 12808134; Mus musculus): Akt1 and akt2 are phosphorylated and activated by the protein kinase pdk1 at thr-308 or thr-309, respectively, in the activation t-loop, and further activation occurs through phosphorylation at ser-473 or ser-474, respectively. In this paper, we demonstrate that this is indeed the case, and report the purification and initial characterization of a 3 phosphoinositide-dependent protein kinase, pdk1, which activates pkb by phosphorylating it at thr308. Akt is directly phosphorylated and activated by pdk1. Akt/pkb activation requires the phosphorylation of thr308 in the activation loop by the phosphoinositide-dependent kinase 1 (pdk1).

PDPK1 up-regulates the activity of PDPK1 by phosphorylation at Ser241 (SKQARANsFVGTAQY).
  Evidence (PMID 11481331; Homo sapiens): In terms of the modulation of PDK1 activity by reversible phosphorylation, five pS sites have been identified on PDK1 in vivo, but only one of these sites, Ser-241 in the activation loop of PDK1, is essential for activity. It seems likely that PDK1 autophosphorylates itself on this residue.
  Evidence (PMID 10455013; Homo sapiens): Pdk1 is itself phosphorylated in vivo and whether phosphorylation plays a role in regulating its activity/ phosphorylation of ser-241 is essential for the activity of 3-phosphoinositide-dependent protein kinase-1

PDPK1 acts, with unknown effect, on PDPK1 by phosphorylation at Ser410 (GLPQRSGsNIEQYIH), Ser25 (VVLCSCPsPSMVRTQ), Ser396 (SSSSSSHsLSASDTG), Ser393 (MQVSSSSsSHSLSAS).
  Evidence (PMID 10455013; Homo sapiens): 3-phosphoinositide-dependent protein kinase-1 (pdk1) expressed in unstimulated 293 cells was phosphorylated at ser-25, ser-241, ser-393, ser-396 and ser-410 and the level of phosphorylation of each site was unaffected by stimulation with insulin-like growth factor-1. Mutation of ser-241 to ala abolished pdk1 activity, whereas mutation of the other phosphorylation sites individually to ala did not affect pdk1 activity

PDPK1 up-regulates AKT (protein family) by phosphorylation.
  Evidence (PMID 21798082; Homo sapiens): Positive feedback involves mtorc2, which phosphorylates akt at serine 473, a phosphorylation required for maximum activation of akt in addition to phosphorylation at threonine 308 by pdk1.

PDPK1 up-regulates MEK1/2 (protein family) by phosphorylation.
  Evidence (PMID 15175348; Homo sapiens): The identified pdk1 phosphorylation sites in mek1 and mek2 are ser222 and ser226, respectively, and are known to be essential for full activation.

PDPK1 up-regulates the activity of MEK1/2 (protein family) by phosphorylation.
  Evidence (PMID 15175348; Homo sapiens, HEK-293 cell): In vitro kinase assay revealed that the direct targets of pdk1 in the mapk pathway were the upstream mapk kinases mek1 and mek2. The identified pdk1 phosphorylation sites in mek1 and mek2 are ser222 and ser226, respectively, and are known to be essential for full activation

SHC1 (SHC-transforming protein 1) up-regulates the activity of ERK1/2 (protein family) (indirect).
  Evidence (PMID 17673906; Mus musculus, NIH-3T3 cell): We report that upon TGF__ stimulation, the activated TGF__ type I receptor (T_RI) recruits and directly phosphorylates ShcA proteins on tyrosine and serine. This dual phosphorylation results from an intrinsic T_RI tyrosine kinase activity that complements its well_defined serine_threonine kinase function. TGF___induced ShcA phosphorylation induces ShcA association with Grb2 and Sos, thereby initiating the well_characterised pathway linking receptor tyrosine kinases with Erk MAP kinases.

SHC1 up-regulates GRB2 by binding.
  Evidence (PMID 10523831; Sus scrofa, porcine aortic endothelial cell): Phosphorylation of the adapter protein shc by growth factor receptors provides association sites for grb2-sos, thereby activating the ras/map kinase pathway.
  Evidence (PMID 24737791; Homo sapiens, T-lymphocyte, leukemia cell, lymphoma cell): The signaling mechanism utilizes an adaptor protein, shc, which binds to a phosphotyrosine residue on the il-2/15r?, Resulting in activation of grb2 and onto akt via the shc-grb2-gab2-pi3k-akt signaling pathway to increase cell proliferation and/or survival
  Evidence (PMID 17673906; Mus musculus, 3T3-Swiss albino cell): TGF-beta-induced ShcA phosphorylation induces ShcA association with Grb2 and Sos, thereby initiating the well-characterised pathway linking receptor tyrosine kinases with Erk MAP kinases.
  Evidence (PMID 10207047; Homo sapiens, B-lymphocyte): The results indicate that ship, shc, and grb2 form a ternary complex in stimulated b cells, with grb2 stabilizing the interaction between shc and ship. The interactions between shc, grb2, and ship are therefore analogous to the interactions between shc, grb2, and sos. Shc and grb2 may help to localize ship to the cell membrane, regulating ship's inhibitory function following bcr stimulation.

SHC1 up-regulates SOS1 by binding.
  Evidence (PMID 17673906; Mus musculus, 3T3-Swiss albino cell): TGF-beta-induced ShcA phosphorylation induces ShcA association with Grb2 and Sos, thereby initiating the well-characterised pathway linking receptor tyrosine kinases with Erk MAP kinases.

ERK1/2 (protein family: MAPK3, MAPK1) down-regulates BRAF by phosphorylation at Thr401 (STTGLSAtPPASLPG).
  Evidence (PMID 21135229; Homo sapiens): We show that b-raf is a calcineurin substrate;among calcineurin target residues on b-raf is t401, a site of negative feedback phosphorylation by erk1/2. Blocking calcineurin activity in _ cells prevents dephosphorylation of b-raf t401 and decreases b-raf and erk1/2 activities.

ERK1/2 (protein family) up-regulates Survival (phenotype) (indirect).
  Evidence (PMID 15526160; Homo sapiens, mast cell): Numerous studies have implicated the critical importance of the Ras/Erk pathway in cell division and survival
  Evidence (PMID 11602185; Homo sapiens, monocyte, skeletal muscle): The GM-CSF promoted cell survival and proliferation correlated with MEK-1 dependent ERK1/2, Elk-1 and CREB phosphorylation and Egr-1, c-Fos expression as well as with increased STAT-5, AP-1, c-Myb and NF-kappaB DNA-binding.

ERK1/2 (protein family) down-regulates the activity of SOS1 by phosphorylation at Ser1197 (KAYSPRYsISDRTSI), Ser1132 (TLPHGPRsASVSSIS), Ser1167 (ESAPAESsPSKIMSK).
  Evidence (PMID 20724475; Homo sapiens, lung, breast): ERK activation was sufficient for the SOS1 phosphorylation and resulting inhibition of EGF-induced Ras activation. This result also showed that SOS1 could be phosphorylated by ERK in the absence of association with EGFR at the plasma membrane, which is a phosphotyrosine-dependent process.
  Evidence (PMID 8816480; Chlorocebus aethiops, COS cell): In this report, we describe the identification of five map kinase sites (s-1137, s-1167, s-1178, s-1193, and s-1197) on hsos1Replacing the MAP kinase phosphorylation sites with alanine residues results in an increase in the binding affinity of Grb2 to hSos1

ERK1/2 (protein family) destabilizes FOXO3 by phosphorylation.
  Evidence (PMID 19282669; Homo sapiens; inferred from 70% family members): Phosphorylation of foxo3a by erk1/2 at residues ser 294, ser 344 and ser 425 increases foxo3amdm2 interaction and enhances foxo3a degradation via an mdm2-dependent ubiquitin-proteasome pathway

ERK1/2 (protein family) down-regulates SMAD3 by phosphorylation.
  Evidence (PMID 10197981; Homo sapiens, lung, breast; inferred from 70% family members): These results suggest that oncogenic ras, acting through mek1 and erk kinases, induces the phosphorylation of smad2 and smad3.

ERK1/2 (protein family) down-regulates the activity of MEK1/2 (protein family) by phosphorylation.
  Evidence (PMID 10567369; Homo sapiens, HEK-293 cell): An ERK2-binding site at the N terminus of MEK1 was reported to mediate their stable association. We examined the importance of this binding site in the feedback phosphorylation of mek1 on thr(292) and thr(386) by erk2
  Evidence (PMID 14993270; Chlorocebus aethiops, COS cell): We propose that activation of erk during adhesion creates a feedback system in which erk phosphorylates mek1 on t292, and this in turn blocks additional s298 phosphorylation in response to integrin signaling.

ERK1/2 (protein family) up-regulates Proliferation (phenotype) (indirect).
  Evidence (PMID 11602185; Homo sapiens, monocyte, skeletal muscle): The GM-CSF promoted cell survival and proliferation correlated with MEK-1 dependent ERK1/2, Elk-1 and CREB phosphorylation and Egr-1, c-Fos expression as well as with increased STAT-5, AP-1, c-Myb and NF-kappaB DNA-binding.
  Evidence (PMID 24743741; Homo sapiens): Activation of PDGFRα stimulates proliferation of PDGFRα(+) cells through PI3K-Akt and MEK2-MAPK signaling pathways, and aberrant accumulation of PDGFRα(+) cells was conspicuous in muscles of patients with both genetic and non-genetic muscle diseases.
  Evidence (PMID 20219869; Mus musculus): Furthermore, stimulation of myoblasts with CCL2, CCL3, or CCL4 was sufficient to induce phosphorylation and activation of ERK1/2. This outcome may be functionally important because ERK1/2 activation is a component of the pathway through which many mitogenic growth factors can stimulate cell proliferation.
  Evidence (PMID 19819937; Homo sapiens): In addition to the JAK2–STAT5 pathway, the Ras GTPase–extracellular signal-regulated kinase (Ras–ERK) pathway has also been implicated in signaling of IL-5 and is important for IL-5-dependent cell survival, proliferation and differentiation of eosinophils.
  Evidence (PMID 20219869; Homo sapiens, skeletal muscle): ERK1/2 activation is a component of the pathway through which many mitogenic growth factors can stimulate cell proliferation

ERK1/2 (protein family) stabilizes MYC by phosphorylation at Ser62 (LLPTPPLsPSRRSGL).
  Evidence (PMID 11018017; Rattus norvegicus, embryonic fibroblast): Phosphorylation of Ser 62 is required for Ras-induced stabilization of Myc, likely mediated through the action of ERK.

ERK1/2 (protein family) down-regulates the activity of BRAF by phosphorylation at Ser151 (VARSNPKsPQKPIVR).
  Evidence (PMID 21478863; Homo sapiens, melanoma cell): We show that overactivation of the MAPK pathway, induced by the oncogenic Ras in melanoma, induces constitutive phosphorylation of BRAF on Ser151 by ERK, which inhibits NRAS-BRAF interaction

ERK1/2 (protein family) down-regulates SOS1 by phosphorylation at Ser1193 (QPTSKAYsPRYSISD), Ser1178 (IMSKHLDsPPAIPPR).
  Evidence (PMID 20724475; Homo sapiens): ERK activation was sufficient for the SOS1 phosphorylation and resulting inhibition of EGF-induced Ras activation. This result also showed that SOS1 could be phosphorylated by ERK in the absence of association with EGFR at the plasma membrane, which is a phosphotyrosine-dependent process.

ERK1/2 (protein family) up-regulates the activity of PPARG by phosphorylation at Ser112 (AIKVEPAsPPYYSEK).
  Evidence (PMID 11733495; Homo sapiens): Moreover, the inhibition of erks 1 and 2 with a mek inhibitor, u1026, lead to an inhibition in the decay of ppargamma proteins, indicating that serine phosphorylation influences the degradation of ppargamma in fat cells.

ERK1/2 (protein family) increases the expression of PPARG by phosphorylation.
  Evidence (PMID 12270934; Mus musculus, 3T3-L1 cell): Our results suggest that activation of the MEK/ERK signaling pathway during the initial 12 h of adipogenesis enhances the activity of factors that regulate both C/EBPalpha and PPARgamma expression.

AKT (protein family: AKT1, AKT2, AKT3) down-regulates Apoptosis (phenotype) (indirect).
  Evidence (PMID 14663477; in vitro): Multiple studies supporting the role of Akt in apoptosis suppression have connected Akt to cell death regulation either by demonstrating its downregulation following pro-apoptotic insults, or by using gene-transfer experiments that transduce both activated, anti-apoptotic and inactive, pro-apoptotic mutants of Akt.

AKT (protein family) down-regulates the activity of FOXO3 by phosphorylation at Ser253 (APRRRAVsMDNSNKY), Thr32 (QSRPRSCtWPLQRPE), Ser315 (DFRSRTNsNASTVSG).
  Evidence (PMID 19188143; Homo sapiens, breast cancer cell, prostate gland cancer cell, leukemia cell, glioblastoma cell): Akt-dependent phosphorylation of foxo3a (thr32, ser253, and ser315 for human foxo3) enhances foxo3a/14?3?3 Interaction and promotes foxo3a nuclear export to the cytoplasm, resulting in the repression of foxo3a transcriptional function
  Evidence (PMID 19188143; Homo sapiens, breast cancer cell, prostate gland cancer cell, leukemia cell, glioblastoma cell): Akt-dependent phosphorylation of foxo3a (thr32, ser253, and ser315 for human foxo3) enhances foxo3a/14-3-3 Interaction and promotes foxo3a nuclear export to the cytoplasm, resulting in the repression of foxo3a transcriptional function
  Evidence (PMID 14981546; Mus musculus): Phosphorylation of Foxo proteins through FLT3-ITD signaling promotes their translocation from the nucleus into the cytoplasm, which requires the presence of conserved Akt phosphorylation sites in Forkhead transcription factors and PI3K activity.

AKT (protein family) destabilizes FOXO3 by phosphorylation at Ser315 (DFRSRTNsNASTVSG), Ser253 (APRRRAVsMDNSNKY), Thr32 (QSRPRSCtWPLQRPE).
  Evidence (PMID 19951971): AKT phosphorylates FOXO3a at three conserved sites (Thr32, Ser253 and Ser315), therefore creating binding sites for the 14-3-3 chaperone proteins and leading to the active export of FOXO3a to the cytoplasm where it is targeted for proteasomal degradation.

AKT (protein family) down-regulates SMAD3 by binding.
  Evidence (PMID 15048128; Homo sapiens): Pkb inhibits smad3 by preventing its phosphorylation, binding to smad4 and nuclear translocation. [...] Regulation of smad3 by pkb occurs through a kinase-activity-independent mechanism, resulting in a decrease in smad3-mediated transcription and protection of cells against tgf-beta-induced apoptosis.

AKT (protein family) up-regulates Proliferation (phenotype) (indirect).
  Evidence (PMID 24743741; Homo sapiens): Activation of PDGFRα stimulates proliferation of PDGFRα(+) cells through PI3K-Akt and MEK2-MAPK signaling pathways, and aberrant accumulation of PDGFRα(+) cells was conspicuous in muscles of patients with both genetic and non-genetic muscle diseases.
  Evidence (PMID 16982699; Mus musculus): Protein kinase B (PKB/Akt) is an important modulator of insulin signaling, cell proliferation, and survival. Using small interfering RNA duplexes in nontransformed mammalian cells, we show that only Akt1 is essential for cell proliferation

AKT (protein family) down-regulates BRAF by phosphorylation at Ser428 (GPQRERKsSSSSEDR), Thr440 (EDRNRMKtLGRRDSS), Ser364 (FGQRDRSsSAPNVHI).
  Evidence (PMID 10869359; Homo sapiens): We show that phosphorylation of b-raf by akt occurs at multiple residues within its amino terminal regulatory domain, at both the conserved and unique phosphorylation sites. Akt phosphorylated b-raf on s364 and s428 to inactivate its kinase activity b-raf contains three akt consensus sites, table i. One site, ser364 is conserved with c-raf;however, two sites, ser428 and thr439, are unique to b-raf

AKT (protein family) up-regulates Survival (phenotype) (indirect).
  Evidence (PMID 16288293; Homo sapiens): Akt promotes both cell growth and cell survival by inactivating its downstream substrates including GSK3, BAD, FOXO and TSC2.
  Evidence (PMID 15526160; Homo sapiens, mast cell): c-Kit promotes survival via PI3-kinase-dependent activation of Akt and phosphorylation of Bad, a pro-apoptotic molecule, at S136 in vivo.

AKT (protein family) up-regulates CTNNB1 by phosphorylation at Ser552 (QDTQRRTsMGGTQQQ).
  Evidence (PMID 17287208; Homo sapiens): Phosphorylation of beta-catenin by akt promotes beta-catenin transcriptional activity we have demonstrated that akt phosphorylates beta-catenin at ser552 in vitro and in vivo.

AKT (protein family) up-regulates the activity of CTNNB1 (indirect).
  Evidence (PMID 16293724; Homo sapiens): We show that pge2 stimulates colon cancer cell growth through its heterotrimeric guanine nucleotide-binding protein (g protein) coupled receptor, ep2, by a signaling route that involves the activation of phosphoinositide 3-kinase and the protein kinase akt by free g protein bg subunits and the direct association of the g protein as subunit with the regulator of g protein signaling (rgs) domain of axin. This leads to the inactivation and release of glycogen synthase kinase 3b from its complex with axin, thereby relieving the inhibitory phosphorylation of b-catenin and activating its signaling pathway.

FOXO3 (Forkhead box protein O3) up-regulates Apoptosis (phenotype) (indirect).
  Evidence (PMID 14976264; Homo sapiens, HEK-293 cell): Sirt1 inhibited foxo3's ability to induce cell death.

FOXO3 up-regulates the quantity of FOXO3 by transcriptional regulation.
  Evidence (PMID 22848740): We show that FOXO3 binds and activates its own promoter via a positive autoregulatory feedback loop

FOXO3 up-regulates Cell_cycle_block (phenotype) (indirect).
  Evidence (PMID 14976264; Homo sapiens, HEK-293 cell): Sirt1 increased foxo3's ability to induce cell cycle arrest and resistance to oxidative stress

MYC (Myc proto-oncogene protein) up-regulates Proliferation (phenotype) (indirect).
  Evidence (PMID 7882978; Mus musculus, lens fiber): These observations indicate that continued late-stage expression of L-myc affected differentiation processes directly, rather than indirectly through deregulated growth control, whereas constitutive c-myc expression inhibited proliferative arrest, but did not appear to disturb differentiation.
  Evidence (PMID 21408055; Homo sapiens, skeletal muscle): We have demonstrated that following muscle damage, phosphorylated STAT3 (p-STAT3) in SCs increases early (within one hour), inducing downstream target genes (i.e. GP130 and SOCS3), which further regulate the increase in STAT3 production and response (as induced via IL-6), leading to increased cMyc expression, which drives cell proliferation
  Evidence (PMID 9552384; Homo sapiens): C-myc has emerged as one of the central regulators of mammalian cell proliferation.

MYC down-regulates the activity of SMAD3 by binding.
  Evidence (PMID 11804592; Homo sapiens): Through its direct interaction with smads, c-myc binds to the sp1-smad complex on the promoter of the p15(ink4b) gene, thereby inhibiting the tgf-beta-induced transcriptional activity of sp1 and smad/sp1-dependent transcription of the p15(ink4b) gene. These results suggest that oncogenic c-myc promotes cell growth and cancer development partly by inhibiting the growth inhibitory functions of smads.

BRAF (Serine/threonine-protein kinase B-raf) up-regulates the activity of ERK1/2 (protein family) (indirect).
  Evidence (PMID 21900390; Homo sapiens): RAF, a cytoplasmic serine-threonine protein kinase, is a member of the RAS-RAF-MEK-ERK cell-signaling pathway [also known as the MAP kinase (MAPK) pathway], and it plays an essential role in mediating cellular differentiation, proliferation, senescence, and survival in response to extracellular cues. Raf phosphorylates and activates MAP-ERK kinase (MEK), which phosphorylates and activates extracellular signal-regulated kinase (ERK).

BRAF up-regulates the activity of MEK1/2 (protein family) by phosphorylation.
  Evidence (PMID 21900390; Homo sapiens): BRAFV600E has been shown to initiate thyroid follicular cell transformation. The BRAFV600E mutation disrupts the hydrophobic interaction, enabling the BRAF kinase to fold into a catalytically active formation, resulting in an almost 500-fold increase in kinase activity. Mutant BRAF can dimerize and activate MEK without Ras activation.
  Evidence (PMID 8413257; in vitro): Raf-1 phosphorylation of MEK activated it, as judged by its ability to stimulate the phosphorylation of myelin basic protein by glutathione S-transferase-ERK1.
  Evidence (PMID 8131746; Mus musculus): Activation of mek family kinases requires phosphorylation of two conserved ser/thr residueserine residues 218 and 222 of human mek1 are the primary sites for phosphorylation by c-raf.

BRAF down-regulates the activity of BRAF by phosphorylation at Ser467 (GQRIGSGsFGTVYKG), Ser465 (TVGQRIGsGSFGTVY), Ser614 (SHQFEQLsGSILWMA).
  Evidence (PMID 31929109; Homo sapiens): We previously identified that BRAFWT can autophosphorylate its P-loop (Ser-465/Ser-467) to inactivate itself in the absence of native substrate MEK
  Evidence (PMID 27345148; Homo sapiens, HEK-293T cell): The phosphorylation of S614 is mitogen inducible and the result of autophosphorylation. These data suggest that phosphorylation at this site is inhibitory, and part of the physiological shut-down mechanism of BRAF signalling.

BRAF up-regulates MEK1/2 (protein family) by phosphorylation.
  Evidence (PMID 8668348; Homo sapiens): We show that, consequently, b-raf interacts with mek-1 and mek-2 with a better affinity than does c-raf-1, thus strengthening the notion that b-raf is a stronger mek activator than c-raf-l.

BRAF represses the expression of SLC5A5 by transcriptional regulation.
  Evidence (PMID 19861538; Homo sapiens): The BRAFV600E oncogene induces transforming growth factor beta secretion leading to sodium iodide symporter repression and increased malignancy in thyroid cancer. BRAF induces TGFβ secretion leading to NIS repression in a MEK-ERK–independent manner but cooperating with the MEK-ERK pathway to induce strong tumor invasion, two major traits acquired during PTC progression.

BRAF up-regulates the quantity of TGFB1 by relocalization (indirect).
  Evidence (PMID 19861538; Homo sapiens): The BRAFV600E oncogene induces transforming growth factor beta secretion leading to sodium iodide symporter repression and increased malignancy in thyroid cancer. BRAF induces TGFβ secretion leading to NIS repression in a MEK-ERK–independent manner but cooperating with the MEK-ERK pathway to induce strong tumor invasion, two major traits acquired during PTC progression.

CTNNB1 (Catenin beta-1) down-regulates PPARG (indirect).
  Evidence (PMID 10937998; Homo sapiens, myoblast): Wnt-10b, is a molecular switch that governs adipogenesis. Wnt signaling maintains preadipocytes in an undifferentiated state through inhibition of the adipogenic transcription factors ccaat/enhancer binding protein alpha (c/ebpalpha) and peroxisome proliferator- activated receptor gamma (ppargamma).

CTNNB1 up-regulates Proliferation (phenotype) (indirect).
  Evidence (PMID 23645839; Homo sapiens): For example, prostaglandin E2 (PGE2), 1 of the major metabolites downstream of both COX-1 and COX-2, has been shown to activate β-catenin–dependent signaling in hematopoietic stem cells (HSCs) and promote HSC expansion
  Evidence (PMID 18697834; Homo sapiens): we showed that β-catenin, a key component of the canonical Wnt-signalling cascade, is present in quiescent satellite cells in the inactive form, but subsequently becomes activated following satellite-cell activation. This observation suggests that the proliferation initiated by the Wnt-signalling cascade does not have to rely on transcription of β-catenin, but rather on activation of this protein, which is already present within the quiescent satellite cells.

CTNNB1 increases the expression of MYC by transcriptional regulation (indirect).
  Evidence (PMID 16510874; Homo sapiens): Beta-cat promotes h3k4 trimethylation at the c-myc gene in vivo. H3k4 trimethylation in vivo requires prior ubiquitination of h2b, and we find that ubiquitin is necessary for transcription initiation on chromatin but not nonchromatin templates in vitro.Chromatin Immunoprecipitation experiments reveal that beta-cat recruits pygopus, bcl-9/legless, and mll/set1-type complexes to the c-myc enhancertogether with the negative wnt regulators, apc, and betatrcp.

CTNNB1 down-regulates the activity of PPARG by binding.
  Evidence (PMID 16847334; Mus musculus, corneal fibroblast cell line): Oncogenic beta-catenin resists proteasomal degradation by inhibiting PPARgamma activity, which requires its TCF/LEF binding domain

PPARG (Peroxisome proliferator-activated receptor gamma) represses the expression of CTNNB1 by transcriptional regulation (indirect).
  Evidence (PMID 20303941; Homo sapiens): The results from mammalian one-hybrid experiments showed that functional ppar gamma was necessary for ligand-dependent inhibition of beta-catenin transactivation.

PPARG down-regulates the activity of PTEN.
  Evidence (PMID 23128507; Homo sapiens; PAX8-PPARγ fusion protein): The PAX8-PPARγ rearrangement leads to strong induction of the PPARγ protein and the consequent abrogation of the normal PPARγ function. PPARγ overexpression abolishes the PTEN-inhibitory effect on immunoactive AKT, which in turn induces the PI3K signaling pathway.

GRB2 (Growth factor receptor-bound protein 2) up-regulates the activity of SOS1 by relocalization.
  Evidence (PMID 10570290; Homo sapiens, U-937 cell; GRB2 associated guanine nucleotide exchange factor Sos activates Ras through the exchange of GDP for GTP): Grb2 binds and activates sos, which then activates ras, and this activates p110 independently of p85.
  Evidence (PMID 8479541; Homo sapiens; GRB2 associated guanine nucleotide exchange factor Sos activates Ras through the exchange of GDP for GTP): Furthermore, our results indicate that the interaction domains of sos1 and grb2 have evolved so as to bind ligands not with maximal strength but with specificities and affinities that maintain cooperativity. Grb2 binds and activates sos, which then activates ras, and this activates p110 independently of p85.
  Evidence (PMID 23452850; Mus musculus, embryonic cell line; GRB2 associated guanine nucleotide exchange factor Sos activates Ras through the exchange of GDP for GTP): Interaction domains of sos1/grb2 are finely tuned for cooperative control of embryonic stem cell fate.

SMAD3 (SMAD family member 3) up-regulates the activity of SMAD3 by binding.
  Evidence (PMID 9670020; Chlorocebus aethiops): Smad2 and Smad3 form homo-oligomers upon phosphorylation by the constitutively active TGF-beta type I receptor, and this oligomerization does not require Smad4

SMAD3 represses the expression of MYC by transcriptional regulation.
  Evidence (PMID 14993291; Homo sapiens): Smad3 is required for both tgf-beta-induced repression of c-myc and subsequent growth arrest in keratinocytes
  Evidence (PMID 11689553; Homo sapiens): Down-regulation of c-Myc is a critical event for growth inhibition induced by transforming growth factor-β (TGF-β) and is frequently impaired in cancer cells. We determined a Smad-responsive element in the c-mycpromoter.

SOS1 (Son of sevenless homolog 1) up-regulates KRAS as a guanine nucleotide exchange factor.
  Evidence (PMID 25624485; Homo sapiens; Ras proteins bind GDP/GTP and possess intrinsic GTPase activity.): Because the KRAS-GDP to KRAS-GTP transition catalyzed by the GEF, son of sevenless 1 (SOS1), represents the rate-limiting step for nucleotide exchange, disrupting the activating SOS1/KRAS protein interaction has also been the focus of drug development efforts

MEK1/2 (protein family: MAP2K2, MAP2K1) up-regulates the activity of ERK1/2 (protein family) by phosphorylation.
  Evidence (PMID 11730323; Mus musculus): Raf proteins have been shown to phosphorylate and activate MAPKKs (MAP kinase kinases) called MEKs (MAPK or ERK kinases) which in turn phosphorylate and activate MAPKs (MAP kinases) called ERKs

MEK1/2 (protein family) up-regulates ERK1/2 (protein family) by phosphorylation.
  Evidence (PMID 11971971; Homo sapiens): Mapk1 is phosphorylated by map2k1/mek1 and map2k2/mek2 on thr-185 and tyr-187 in response to external stimuli like insulin or ngf. Both phosphorylations are required for activity.

MEK1/2 (protein family) down-regulates MEK1/2 (protein family) (indirect).
  Evidence (PMID 18481201; Homo sapiens): Pd98059, a specific inhibitor of mek in addition, immunoblot and immunostaining analysis revealed that phosphorylation of erk was increased by treatment with sb203580;whereas pd98059 increased the phosphorylation of p38, which implies a seesaw-like balance between erk and p38 phosphorylation.

MEK1/2 (protein family) up-regulates PPARG by binding.
  Evidence (PMID 18596912; Homo sapiens): The genomic activity of ppargamma is modulated, in addition to ligand binding, by phosphorylation of a serine residue by mapks, such as extracellular signal-regulated protein kinases-1/2 (erk-1/2), or by nucleocytoplasmic compartmentalization through the erk activators mapk kinases-1/2 (mek-1/2). These mapks phosphorylate (in humans) ser 84 in the ppargamma1 and ser 114 in ppargamma2 isoform.

KRAS (GTPase KRas) up-regulates the activity of BRAF by binding.
  Evidence (PMID 21779497; Homo sapiens): The raf family of proteins (raf-1, a-raf, and b-raf) is serine/threonine kinases that bind to the effector region of ras-gtp, thus inducing translocation of the protein to the plasma membrane. Once there, raf proteins are activated and phosphorylated by different protein kinases.

TGFB1 (Transforming growth factor beta-1 proprotein) up-regulates the activity of SHC1 (indirect).
  Evidence (PMID 17673906; Mus musculus, NIH-3T3 cell): We report that upon TGF__ stimulation, the activated TGF__ type I receptor (T_RI) recruits and directly phosphorylates ShcA proteins on tyrosine and serine. This dual phosphorylation results from an intrinsic T_RI tyrosine kinase activity that complements its well_defined serine_threonine kinase function. TGF___induced ShcA phosphorylation induces ShcA association with Grb2 and Sos, thereby initiating the well_characterised pathway linking receptor tyrosine kinases with Erk MAP kinases.

TGFB1 up-regulates the activity of TGFB1 by binding.
  Evidence (PMID 16885528; Homo sapiens): The active form of TGF-beta is a dimer stabilized by hydrophobic interactions and usually further strengthened by an intersubunit disulfide bridge.

TGFB1 represses the expression of SLC5A5 by transcriptional regulation (indirect).
  Evidence (PMID 14623893; Homo sapiens): The sodium/iodide symporter mediates the active transport of iodide in thyroid follicular cells. A number of agents regulate NIS expression; among these, TGF-β is a potent inhibitor of both iodide uptake and NIS gene expression

TGFB1 up-regulates TGFBR1 by binding.
  Evidence (PMID 26194464; Homo sapiens): TGF-b ligands bind to TGF-b type II receptor (TbRII), which transphosphorylates and activates TGF-b type I receptor (TbRI).

TGFB1 up-regulates the activity of TGFBR1 by binding.
  Evidence (PMID 22326956; Homo sapiens): TGF-beta signaling mediates a wide range of biological activities in development and disease. TGF-beta ligands signal through heterodimeric type I and type II receptors (TGF-beta receptor type I [TbetaRI, also known as ALK5 and TGFBR1] and TbetaRII) that are members of the serine/threonine kinase family.
  Evidence (PMID 22703233; Homo sapiens): TGFbeta signals are transmitted via a cell surface receptor complex consisting of the TGFbeta type I receptor (TbetaRI) and TGFbeta type II receptor (TbetaRII). To initiate signal transduction, TGFbeta binds to TbetaRII, which in turn recruits TbetaRI, leading to the formation of a tetrameric receptor complex.
  Evidence (PMID 22326956; Homo sapiens): In Tgfbr2fl/fl control MEPM cells, radioactive TGF-β2 ligands (12.5 kDa) bind to TβRI (53 kDa), TβRII (70 kDa), and TβRIII (100–200 kDa, highly glycosylated molecule) and form the ligand-receptor complexes of TβRI::TGF-β2 (65.5 kDa), TβRII::TGF-β2 (82.5 kDa), and TβRIII::TGF-β2 (112.5–212.5 kDa)

PTEN (Phosphatidylinositol 3,4,5-trisphosphate 3-phosphatase and dual-specificity protein phosphatase PTEN) down-regulates the activity of AKT (protein family) (indirect).
  Evidence (PMID 19903340; Homo sapiens, DU-145 cell): PTEN-mediated suppression of the PI3K/AKT pathway is well established, accumulating evidence suggests that nuclear PTEN also plays a critical role in tumor suppression
  Evidence (PMID 20596030; Homo sapiens, leukemia cell): Exposure of eol-1r cells to imatinib failed to dephosphorylate akt, erk and stat5, although pdgfralpha was effectively inactivated. The forced expression of pten negatively regulated these signal pathways and sensitized eol-1r cells to imatinib.

PTEN up-regulates the activity of PTEN by dephosphorylation at Thr382 (DHYRYSDtTDSDPEN), Ser380 (EPDHYRYsDTTDSDP), Thr383 (HYRYSDTtDSDPENE).
  Evidence (PMID 22413754; Homo sapiens): Overall, our results suggest that PTEN autodephosphorylation may be a critical event in this process; thus a major protein substrate for PTEN may be PTEN itself. Various studies have demonstrated that PTEN is itself a phosphoprotein, and that the major sites of phosphorylation are found in an acidic stretch (DHYRYSDTTDSDPENE) near the C-terminus [1]. This prompted us to consider whether PTEN may autodephosphorylate these sites

PTEN down-regulates the quantity of PIP3 (small molecule) by chemical modification.
  Evidence (PMID 11875759; Homo sapiens): PTEN dephosphorylates PI3P, lowering its cellular levels and resulting in the down-regulation of AKT.

PIP3 (small molecule) up-regulates the activity of AKT (protein family) by relocalization.
  Evidence (PMID 23633519; Homo sapiens, prostate gland cancer cell): Akt is a serine-threonine protein kinase that plays important roles in cell growth, proliferation and apoptosis. It is activated after binding to phosphatidylinositol phosphates pips) with phosphate groups at positions 3,4 and 3,4,5 on the inositol ring.
  Evidence (PMID 23119004; Homo sapiens): Binding of IGF to IGF-1R activates PI3K to generate PIP3 which in turn recruits and activates proteins that contain a pleckstrin homology ph) domain, including AKT and PDK1.

PIP3 (small molecule) up-regulates the activity of PDPK1 by chemical activation.
  Evidence (PMID 9094314; in vitro): We tested the kinase in the presence of several inositol phospholipids and found that only low micromolar concentrations of the D enantiomers of either phosphatidylinositol 3,4,5-triphosphate (PtdIns(3,4,5)P3) or PtdIns(3,4)P2 were effective in potently activating the kinase, which has been named PtdIns(3,4,5)P3-dependent protein kinase-1 (PDK1)
  Evidence (PMID 19951971; Homo sapiens): PIP3 recruits PDK1 and AKT to the plasma membrane, where PDK1 phosphorylates AKT on Thr308 in the activation loop of the kinase domain.

PIP3 (small molecule) up-regulates the activity of PDPK1 by relocalization.
  Evidence (PMID 21798082; Homo sapiens): Pip3 acts in turn as a docking site for two kinases, phosphoinositide-dependent kinase 1 (PDK1) and AKT, and the subsequent phosphorylation of AKT at serine 308 by PDK1, leading to AKT activation.
  Evidence (PMID 9637919; Chlorocebus aethiops): In response to PDGF, binding of ptdlns (3,4,5)p3 and/or ptdlns(3,4)p2 to the PH domain of PDK-1 causes its translocation to the plasma membrane where it co-localises with PKB, significantly contributing to the scale of PKB activation.

PIP3 (small molecule) up-regulates AKT (protein family) by relocalization.
  Evidence (PMID 8645147; Rattus norvegicus): Activated hyperphosphorylated Akt-1 bound to Ptd Ins(3,4,5)P3 -containing vesicles in a similar manner to the inactive dephosphorylated enzyme

TGFBR1 (TGF-beta receptor type-1) up-regulates ERK1/2 (protein family) (indirect).
  Evidence (PMID 26194464; Homo sapiens): TbRI phosphorylates not only the C-termini of R-Smads but also activates various protein kinases including mitogen-activated protein kinases (MAPKs): extracellular signal regulated kinase (ERK), c-Jun N-terminal kinase (JNK) and p38 MAPK (p38), which then phosphorylate the variable linker regions of R-Smad

TGFBR1 up-regulates SHC1 by phosphorylation.
  Evidence (PMID 17673906; Mus musculus, 3T3-Swiss albino cell): We now report that upon TGF-_ stimulation, T_RI phosphorylates ShcA on serine and, to a lesser degree, on tyrosine to activate Erk MAP kinases.

TGFBR1 up-regulates the activity of SMAD3 by phosphorylation at Ser423 (SPSIRCSsVS), Ser425 (SIRCSSVs).
  Evidence (PMID 19458083; Mus musculus, Mv1Lu cell, C2C12 cell): A major event leading to smad3 activation is the tgf-beta-induced, tbetari-mediated phosphorylation at two c-terminal serine residues, ser-423 and ser-425, which triggers dissociation of smad3 from its receptors to form a complex with smad4 and accumulate in the nucleus
  Evidence (PMID 19458083; Mus musculus, Mv1Lu cell, C2C12 cell): A major event leading to Smad3 activation is the TGF-beta-induced, TbetaRI-mediated phosphorylation at two C-terminal serine residues, Ser-423 and Ser-425, which triggers dissociation of Smad3 from its receptors to form a complex with Smad4 and accumulate in the nucleus
  Evidence (PMID 19701891; Homo sapiens): The binding of TGF‐β1 to its receptor complex activates the intracellular kinase domain of TGF‐βRII, which leads to the phosphorylation and activation of Smad2, Smad3 and Smad4 as well as non‐Smad proteins (Smad‐independent pathway)

Genes: AKT1, AKT2, AKT3, BRAF, CTNNB1, FOXO3, GRB2, J7MDF2, KRAS, MAP2K1, MAP2K2, MAPK1, MAPK3, MYC, PDPK1, PPARG, PTEN, Q99931, RET, SHC1, SLC5A5, SMAD3, SOS1, TGFB1, TGFBR1